4 reactions in ModelSEED biochemistry, ordered through shared intermediates.

1. RXN-12549.c (rxn22991): Retinol + Retinol-Binding-Proteins <=> RPB-Retinol
2. RXN-12548.c (rxn22990): Retinol + Cellular-Retinol-Binding-Proteins <=> CRPB-all-trans-Retinol
3. all-trans-retinol dehydrogenase (NAD+) (rxn23017): NAD + CRPB-all-trans-Retinol <=> NADH + H+ + CRPB-all-trans-Retinal. EC 1.1.1.105
4. RXN-12585.c (rxn23020): H2O + NAD + CRPB-all-trans-Retinal <=> NADH + H+ + Tretin M + Cellular-Retinol-Binding-Proteins. EC 1.2.1.36

Name of this MetaCyc pathway: retinoate biosynthesis I
Classes: Vitamin A Biosynthesis; Vitamin Biosynthesis; Cofactor, Prosthetic Group, Electron Carrier, and Vitamin Biosynthesis